Curated chemical-gene interactions, Comparative Toxicogenomics Database
Organism: Homo sapiens

The compound results in increased expression of mRNA:
- BTG2, CDKN1A, E2F3, EI24, GADD45A, MDM2, PIDD1, SESN1, TNFRSF10B, TNFRSF10D (PMID 20803015)
- CYP3A4, GPX1, SOD2 (PMID 25922640)
- TXNDC5 (PMID 24515801)

The compound results in decreased expression of mRNA:
- BIRC5, BRCA1, CCNB2, CCNE2, CDC25A, CDC25C, CDK1, CHEK1, DNMT1, E2F1, PRC1, PTTG1, TP63 (PMID 20803015)

The compound affects the localization of protein:
- BIRC2, BIRC3 (PMID 15265700)
- FOXO1 (PMID 26026911)
- HAX1 (PMID 23164465)
- RELA (PMID 25704882)
- SND1 (PMID 22240577)
- STAT4 (PMID 15004198)

The compound results in increased phosphorylation of protein:
- AKT1, MAPK1, MAPK3 (PMID 28942004)

The compound results in increased secretion of protein:
- CCL2, CXCL8 (PMID 21967610)

The compound results in increased expression of protein:
- CDKN1A (PMID 20803015)
- TP53 (PMID 16467109)

The compound results in decreased expression of protein:
- BIRC5 (PMID 20803015)

The compound results in decreased secretion of protein:
- CXCL10 (PMID 21967610)

The compound results in decreased activity of protein:
- RPS6KB2 (PMID 12087098)

The compound results in decreased degradation of protein:
- TP53 (PMID 15625077)

The compound results in decreased localization of protein:
- WTIP (PMID 14736876)

Interactions in context:
- the compound inhibits the reaction [Tetrachlorodibenzodioxin results in increased degradation of AHR protein] (PMID 10497241)
- the compound inhibits the reaction [EGF protein results in increased phosphorylation of AKT1 protein] (PMID 36534342)
- the compound inhibits the reaction [Formaldehyde affects the phosphorylation of AKT1 protein] (PMID 36534342)
- the compound inhibits the reaction [Gefitinib results in decreased phosphorylation of AKT1 protein] (PMID 28942004)
- [the compound co-treated with TP53 gene mutant form] results in increased expression of APAF1 mRNA (PMID 20803015)
- the compound inhibits the reaction [SB 216763 results in decreased localization of AR protein] (PMID 21980429)
- the compound inhibits the reaction [Cannabidiol results in decreased expression of BACH1 protein] (PMID 31518892)
- the compound inhibits the reaction [Tretinoin results in increased expression of BAX protein] (PMID 14592536)
- the compound inhibits the reaction [Tretinoin results in decreased expression of BCL2 protein] (PMID 14592536)
- the compound inhibits the reaction [Tretinoin results in decreased expression of BCL2L1 protein] (PMID 14592536)
- [epigallocatechin gallate co-treated with the compound] results in decreased expression of BIRC5 mRNA (PMID 25922640)
- [epigallocatechin gallate co-treated with the compound] results in decreased expression of BIRC5 protein (PMID 25922640)
- [the compound co-treated with TP53 gene mutant form] results in increased expression of BIRC5 mRNA (PMID 20803015)
- the compound promotes the reaction [Gefitinib results in decreased expression of BIRC5 protein] (PMID 28942004)
- TP53 gene mutant form inhibits the reaction [the compound results in decreased expression of BIRC5 protein] (PMID 20803015)
- [the compound co-treated with TP53 gene mutant form] results in decreased expression of BRCA1 mRNA (PMID 20803015)
- polydatin inhibits the reaction [the compound results in increased secretion of CCL2 protein] (PMID 21967610)
- the compound inhibits the reaction [kahweol results in increased degradation of CCND1 protein] (PMID 27424123)
- [epigallocatechin gallate co-treated with the compound] results in increased expression of CDKN1A mRNA (PMID 25922640)
- [epigallocatechin gallate co-treated with the compound] results in increased expression of CDKN1A protein (PMID 25922640)
- the compound inhibits the reaction [Gefitinib results in decreased expression of CDKN1A protein] (PMID 28942004)
- TP53 gene mutant form inhibits the reaction [the compound results in increased expression of CDKN1A protein] (PMID 20803015)
- [the compound co-treated with TP53 gene mutant form] results in decreased expression of CHEK2 mRNA (PMID 20803015)
- acteoside promotes the reaction [the compound results in decreased secretion of CXCL10 protein] (PMID 21967610)
- Quercetin promotes the reaction [the compound results in decreased secretion of CXCL10 protein] (PMID 21967610)
- acteoside inhibits the reaction [the compound results in increased secretion of CXCL8 protein] (PMID 21967610)
- Quercetin inhibits the reaction [the compound results in increased secretion of CXCL8 protein] (PMID 21967610)
- [epigallocatechin gallate co-treated with the compound] results in increased expression of CYP3A4 mRNA (PMID 25922640)
- [the compound co-treated with TP53 gene mutant form] results in decreased expression of DNMT1 mRNA (PMID 20803015)
- the compound inhibits the reaction [EGF protein affects the localization of SET protein alternative form] (PMID 36534342)
- the compound inhibits the reaction [Estradiol results in increased degradation of ESR1 protein] (PMID 15899841)
- [epigallocatechin gallate co-treated with the compound] results in increased expression of GPX1 mRNA (PMID 25922640)
- the compound promotes the reaction [Bortezomib results in increased expression of H2AX protein modified form] (PMID 16778179)
- [the compound co-treated with TP53 gene mutant form] results in decreased expression of HK2 mRNA (PMID 20803015)
- [the compound co-treated with TP53 gene mutant form] results in increased expression of IL6 mRNA (PMID 20803015)
- the compound inhibits the reaction [Gefitinib results in decreased phosphorylation of MAPK1 protein] (PMID 28942004)
- the compound inhibits the reaction [Gefitinib results in decreased phosphorylation of MAPK3 protein] (PMID 28942004)
- [the compound co-treated with TP53 gene mutant form] results in decreased expression of MDM4 mRNA (PMID 20803015)
- [the compound co-treated with TP53 gene mutant form] results in increased expression of NFKB1 mRNA (PMID 20803015)
- the compound inhibits the reaction [Tretinoin affects the localization of [NR4A1 protein binds to RXRA protein]] (PMID 14592536)
- [the compound co-treated with TP53 gene mutant form] results in decreased expression of PRKCA mRNA (PMID 20803015)
- the compound affects the reaction [Formaldehyde affects the localization of SET protein alternative form] (PMID 36534342)
- [epigallocatechin gallate co-treated with the compound] results in increased expression of SOD2 mRNA (PMID 25922640)
- the compound promotes the reaction [Bortezomib results in increased activity of STK4 protein] (PMID 16778179)
- [the compound co-treated with TP53 gene mutant form] results in increased expression of TNFRSF10D mRNA (PMID 20803015)
- 3,4,5,3',4'-pentachlorobiphenyl inhibits the reaction [the compound results in increased expression of TP53 protein] (PMID 19751709)
- the compound affects the localization of and results in decreased degradation of TP53 protein (PMID 24792400)
- [the compound co-treated with TP53 gene mutant form] results in decreased expression of TP63 mRNA (PMID 20803015)
- the compound inhibits the reaction [Cycloheximide results in increased degradation of TP53 protein] (PMID 31645432)
- the compound inhibits the reaction [sodium arsenite affects the localization of TP53 protein] (PMID 19010883)
- the compound inhibits the reaction [sodium arsenite results in increased degradation of TP53 protein mutant form] (PMID 21454520)
- the compound inhibits the reaction [TP53 protein results in increased susceptibility to trichostatin A] (PMID 16467109)
- PCB 180 promotes the reaction [the compound results in increased expression of TP53 protein] (PMID 19751709)
- Pravastatin inhibits the reaction [the compound results in decreased degradation of TP53 protein] (PMID 15625077)
- [sodium arsenite co-treated with the compound] results in increased phosphorylation of TP53 protein (PMID 19010883)
- TP53 gene mutant form results in increased susceptibility to the compound (PMID 20803015)
- 1,1-bis(3'-indolyl)-1-(4-hydroxyphenyl)methane inhibits the reaction [the compound results in increased expression of TXNDC5 mRNA] (PMID 24515801)

Effects on cell and tissue processes:
- [the compound co-treated with Formaldehyde] results in increased apoptotic process, in Breast, Cell Line, Tumor (PMID 36534342)
- the compound inhibits the reaction [Tretinoin results in increased apoptotic process], in Mammary Glands, Human, Cell Line, Tumor (PMID 14592536)
- the compound promotes the reaction [Bortezomib results in increased apoptotic process], in Pancreas, Cell Line (PMID 16778179)
- the compound promotes the reaction [Gefitinib results in increased apoptotic process], in A549 Cells (PMID 28942004)
- [epigallocatechin gallate co-treated with the compound] results in increased cell death, in Lung, Cell Line, Tumor (PMID 25922640)
- the compound promotes the reaction [Gefitinib results in increased cell death], in Lung, Cell Line, Tumor (PMID 28942004)
- the compound results in increased cell death, in Lung, Cell Line, Tumor (PMID 25922640)
- the compound promotes the reaction [Gefitinib results in decreased cell population proliferation], in A549 Cells (PMID 28942004)
- the compound affects the reaction [Formaldehyde affects cellular metabolic process], in Breast, Cell Line, Tumor (PMID 36534342)
- the compound promotes the reaction [Gefitinib results in increased negative regulation of mitotic cell cycle], in A549 Cells (PMID 28942004)
- the compound inhibits the reaction [INS protein results in increased negative regulation of protein localization to nucleus], in Hep G2 Cells (PMID 30261343)
- the compound inhibits the reaction [[INS protein results in increased negative regulation of protein localization to nucleus] which affects the localization of FOXO1 protein], in Hep G2 Cells (PMID 30261343)
- [[trigonelline affects response to xenobiotic stimulus] affects the susceptibility to [2-tert-butylhydroquinone co-treated with the compound]] which results in increased negative regulation of protein localization to nucleus, in Lung, Cell Line, Tumor (PMID 33148531)
- [[[trigonelline affects response to xenobiotic stimulus] affects the susceptibility to [2-tert-butylhydroquinone co-treated with the compound]] which results in increased negative regulation of protein localization to nucleus] which affects the localization of NFE2L2 protein modified form, in Lung, Cell Line, Tumor (PMID 33148531)
- the compound inhibits the reaction [XPO1 protein results in increased nuclear export], in Hep G2 Cells (PMID 30261343)
- the compound inhibits the reaction [tetrachlorobenzoquinone results in increased positive regulation of protein export from nucleus], in Hep G2 Cells (PMID 27393035)
- the compound inhibits the reaction [[tetrachlorobenzoquinone results in increased positive regulation of protein export from nucleus] which affects the localization of BACH1 protein], in Hep G2 Cells (PMID 27393035)
- the compound results in decreased positive regulation of protein export from nucleus, in HeLa Cells (PMID 26026911)
- the compound results in decreased positive regulation of protein export from nucleus, in Lung, Cell Line, Tumor (PMID 26378792)
- the compound results in decreased positive regulation of protein export from nucleus, in Neuroglia, Cell Line, Tumor (PMID 26378792)
- [the compound results in decreased positive regulation of protein export from nucleus] which affects the localization of BECN1 protein, in Lung, Cell Line, Tumor (PMID 26378792)
- [the compound results in decreased positive regulation of protein export from nucleus] which affects the localization of BECN1 protein, in Neuroglia, Cell Line, Tumor (PMID 26378792)
- [the compound results in decreased positive regulation of protein export from nucleus] which affects the localization of MAP1LC3A protein, in Lung, Cell Line, Tumor (PMID 26378792)
- [the compound results in decreased positive regulation of protein export from nucleus] which affects the localization of MAP1LC3A protein, in Neuroglia, Cell Line, Tumor (PMID 26378792)
- [the compound results in decreased positive regulation of protein export from nucleus] which affects the localization of MAP1LC3B protein, in Lung, Cell Line, Tumor (PMID 26378792)
- [the compound results in decreased positive regulation of protein export from nucleus] which affects the localization of MAP1LC3B protein, in Neuroglia, Cell Line, Tumor (PMID 26378792)
- [the compound results in decreased positive regulation of protein export from nucleus] which affects the localization of MAP1LC3C protein, in Lung, Cell Line, Tumor (PMID 26378792)
- [the compound results in decreased positive regulation of protein export from nucleus] which affects the localization of MAP1LC3C protein, in Neuroglia, Cell Line, Tumor (PMID 26378792)
- the compound results in increased positive regulation of protein localization to nucleus, in Hep G2 Cells (PMID 30261343)
- [the compound results in increased positive regulation of protein localization to nucleus] which affects the localization of FOXO1 protein, in Hep G2 Cells (PMID 30261343)
- Acetylcysteine inhibits the reaction [epigallocatechin gallate promotes the reaction [the compound results in increased reactive oxygen species biosynthetic process]], in Lung, Cell Line, Tumor (PMID 25922640)
- Acetylcysteine inhibits the reaction [the compound results in increased reactive oxygen species biosynthetic process], in Lung, Cell Line, Tumor (PMID 25922640)
- [epigallocatechin gallate co-treated with the compound] results in increased reactive oxygen species biosynthetic process, in Lung, Cell Line, Tumor (PMID 25922640)
- the compound results in increased reactive oxygen species biosynthetic process, in Lung, Cell Line, Tumor (PMID 25922640)
- [trigonelline affects response to xenobiotic stimulus] affects the susceptibility to [2-tert-butylhydroquinone co-treated with the compound], in Lung, Cell Line, Tumor (PMID 33148531)

Compound: leptomycin B (MeSH C038753)
